Slc29a1: innate immunity interactions
Curated in InnateDB. Organism: Mus musculus.

Complex of 291 interactors (physical association; G3bp1 rna, Mug1 rna, Sepsecs rna, Kif24 rna, Rtn3 rna, Tmem210 rna, Bpifb5 rna, Bcas1 rna, Mamld1 rna, 4933411K16Rik rna, Mfge8 rna, Tead3 rna, Cope rna, P4htm rna, Dnttip1 rna, Rab11fip2 rna, Dnajc10 rna, Src rna, Fbxo28 rna, Fstl4 rna, Mrpl15 rna, Zc3h10 rna, Mob3b rna, Mt4 rna, Bdkrb1 rna, Hmox1 rna, 6030452D12Rik rna, Ubr3 rna, Ikbke rna, Ctnna1 rna, Dcaf7 rna, Kndc1 rna, Camk1g rna, Dcaf5 rna, Hira rna, Ranbp2 rna, Kpnb1 rna, Mink1 rna, BC025446 rna, 1700019G17Rik rna, Ddx17 rna, Taar9 rna, Pgf rna, Mapk8ip2 rna, Rps2 rna, Slc25a4 rna, Chid1 rna, Slc25a1 rna, Pycrl rna, Tmprss3 rna, Gm6460 rna, Draxin rna, Tnxb rna, Fus rna, Rangap1 rna, Stk17b rna, Gtpbp6 rna, Fgfr4 rna, Miox rna, 2310061C15Rik rna, Tnrc6c rna, Nlrc5 rna, Epn1 rna, Dlst rna, Neu1 rna, Asb13 rna, Rere rna, Luc7l2 rna, Srsf1 rna, Ccnc rna, Ebf4 rna, Chd4 rna, Mknk2 rna, Hadh rna, Scarf2 rna, 2310036O22Rik rna, Acsf2 rna, Cxcr4 rna, Ddi2 rna, Mtch2 rna, Zfp692 rna, Ifngr2 rna, March6 rna, Rundc3a rna, Snhg3 rna, Kpna2 rna, Sox15 rna, BC005537 rna, Hdac10 rna, Pcsk7 rna, Npm3 rna, Pfkl rna, Gabarap rna, Serpina10 rna, Ddx51 rna, Sdk2 rna, Csnk1g2 rna, Pi4ka rna, Rnf115 rna, Sumo3 rna, Gnpat rna, Masp2 rna, Tbrg4 rna, Vamp2 rna, Sdf2l1 rna, Alg9 rna, Cth rna, Parvg rna, Tssk5 rna, Sh3rf1 rna, Zranb2 rna, Sec24c rna, Recql5 rna, Psmd6 rna, Parl rna, Rsl24d1 rna, Rnf5 rna, Mdn1 rna, Rab4b rna, Rexo1 rna, Thumpd3 rna, Atp13a2 rna, Pou2af1 rna, Timm23 rna, Chd3 rna, Tmbim6 rna, Ifrd2 rna, Srsf5 rna, Gnas rna, Smg5 rna, Hnrnpab rna, Mal rna, Pex19 rna, Srpr rna, Rnf4 rna, Olfr1163 rna, Traf2 rna, Bap1 rna, Aspa rna, Shisa5 rna, Acaca rna, Ddx50 rna, Olfr684 rna, Rbx1 rna, Coq6 rna, Dtnb rna, Eif4g1 rna, Morc2a rna, Opn5 rna, Anapc2 rna, Lrrc33 rna, Rabggtb rna, Pdia6 rna, Tcf3 rna, Glt8d1 rna, Wdr61 rna, Inhbb rna, Adnp2 rna, Ilf3 rna, Ubp1 rna, Ranbp3 rna, R3hdm1 rna, Mcm7 rna, Xrn2 rna, Hiat1 rna, Mcm4 rna, Pa2g4 rna, P2rx4 rna, Dand5 rna, Slc29a1 rna, Elovl1 rna, Ccna2 rna, Rbm38 rna, Dtymk rna, Appbp2 rna, ORF61 rna, Mef2d rna, Mkrn1 rna, Tkt rna, Ddx49 rna, Dgkz rna, Amy1 rna, Nat10 rna, Ankzf1 rna, Cabin1 rna, Ptp4a2 rna, Lactb2 rna, Pml rna, Imp3 rna, Polr2d rna, Bst2 rna, Emd rna, 2010204K13Rik rna, D4Wsu53e rna, Lrrc71 rna, Rcl1 rna, Arhgap23 rna, Ahcy rna, Bhlhe40 rna, Cyb5r1 rna, Bag3 rna, Ivns1abp rna, Lphn1 rna, Ak2 rna, Spcs3 rna, Tug1 rna, Nedd8 rna, B4galt1 rna, Pitpnm2 rna, 2410001C21Rik rna, Actc1 rna, Rasal1 rna, Rnf123 rna, TDPOZ1 rna, 1300001I01Rik rna, Xrcc6bp1 rna, Rer1 rna, Cyb5b rna, Pcnp rna, Stmn1 rna, Nup62 rna, Gna11 rna, Ncapd2 rna, Dpp7 rna, Vipas39 rna, Arfgap1 rna, Cd72 rna, Mll2 rna, Klhdc2 rna, Mll3 rna, Rmnd1 rna, 2810008D09Rik rna, Wdr77 rna, Slc35c2 rna, Tlk2 rna, Pdcd6 rna, Irf3 rna, Rgl2 rna, Rrnad1 rna, Clk1 rna, BC005624 rna, Zcchc17 rna, Fermt3 rna, Dync1li1 rna, Ing4 rna, Ace rna, Mettl22 rna, Tef rna, Dnaja3 rna, Pafah1b3 rna, Pdcd11 rna, Atp2a1 rna, Sall1 rna, Ctsa rna, Atg4d rna, Rbm6 rna, Slc25a12 rna, Psmb7 rna, Dctn2 rna, Ino80 rna, Chtop rna, Fbxl3 rna, Bmi1 rna, Csnk1d rna, Arl1 rna, Clcn4-2 rna, Tuba3a rna, Oxct1 rna, Trim25 rna, Tbc1d23 rna, Pnp rna, Mbtd1 rna, Trim11 rna, Akt3 rna, Kif1c rna, Prpsap1 rna, Smap2 rna, Larp1 rna, Olfr456 rna, Supt4h1 rna, Spata2 rna, Uhrf1bp1l rna, Sae1 rna). rna immunoprecipitation, B cell, spleen, PMID 23553835